3-Alkylmalic acid (cpd17453) in ModelSEED biochemistry

formula C4H3O5R, charge -2; SMILES *C(C(=O)[O-])C(O)C(=O)[O-]

KEGG C17264

Formed in:
- 2-Alkylmalic acid <=> 3-Alkylmalic acid (rxn14137, EC 5.4.4.-)
Consumed in:
- 3-Alkylmalic acid <=> CO2 + H+ + Aliphatic oxo acid (rxn14088, EC 1.1.1.-)